Pathway figure: Nitric oxide, S-nitrosation and endothelial permeability
Paper: Nitric oxide, S-nitrosation and endothelial permeability. Walter N. Durán, et al. IUBMB Life. ;65(10):819-826. PMC4004350, F2
Text mining of the figure suggests these Homo sapiens genes: PPA1, NOS3, ADH5, MAPK1, TXN, PRKG1, SGCB

Caption: The classical cGMP-dependent pathway is illustrated on the left hand side (sGC: soluble guanylyl cyclase; cGMP: cyclic guanylyl monophosphate; PKG: protein kinase G; ERK 1/2: extracellular regulated kinase 1-2). The regulatory phosphodiesterases (PDE's) and phosphatases (PPases) are also illustrated. The cGMP-indpendent S-nitrosation pathway is shown on the right side. The denitrosating agents thioredoxin (Trx), thioredoxin reductase (TrxR); glutathione (GSH) and S-Nitrosoglutathione Reductase (GSNOR) are depicted as control for the process. Both pathways are regulated through the exquisite mechanisms that control eNOS. Both pathways appear to converge at some point(s) that modulates the adherens junctional protein complex.
